Oleic acid Oxidation

Organism: Pseudomonas aeruginosa PAO1
Source: PAMDB

Proteins
Fatty acid oxidation complex subunit alpha (fadB, PA3014)

Metabolites
Coenzyme A; Water; Hydrogen Ion